Regulon: TM0766 regulon
Species: Thermotoga neapolitana DSM 4359
Database: RegPrecise 3
Biological process: Hypothetical ABC transporter
Regulator family: GntR/Others
Regulator locus tag: CTN_1811
Regulog: TM0766 - Thermotogales
Regulator type: Transcription factor
Regulation mode: repressor
Size: 1 genes in 1 operons
Method: comparative genomics reconstruction; positions are relative to the first gene's start codon

Regulated operons:
Operon TM0766
  Site: gTGTAATAgTAcAATATTACAG at 66 (score 7.2)
  TM0766 (CTN_1811): hypothetical regulator TM0766, GntR family
